Reaction: S-adenosyl-L-homocysteine (MNXM1102167) + H(+) (MNXM1) + N(tau)-methylhistamine (MNXM733449) = S-adenosyl-L-methionine (MNXM1363767) + histamine (MNXM635)
Mass and charge balanced.
Compounds:
- S-adenosyl-L-homocysteine (MNXM1102167; chebi:57856), C14H20N6O5S, charge 0, SMILES NC1=NC=NC2=C1N=CN2[C@@H]1O[C@H](CSCC[C@H]([NH3+])C(=O)[O-])[C@@H](O)[C@H]1O
- H(+) (MNXM1; mnx:PROTON), H, charge 1, SMILES [H+]
- N(tau)-methylhistamine (MNXM733449; chebi:58600), C6H12N3, charge 1, SMILES CN1C=NC(CC[NH3+])=C1
- S-adenosyl-L-methionine (MNXM1363767; chebi:59789), C15H23N6O5S, charge 1, SMILES C[S+](CC[C@H]([NH3+])C(=O)[O-])C[C@H]1O[C@@H](N2C=NC3=C2N=CN=C3N)[C@H](O)[C@@H]1O
- histamine (MNXM635; chebi:58432), C5H10N3, charge 1, SMILES [NH3+]CCC1=CNC=N1

The same reaction in each source database:
- BiGG: S-Adenosyl-L-homocysteine + H+ + N-Methylhistamine = S-Adenosyl-L-methionine + Histamine extracellular
- BiGG: H+ + S-Adenosyl-L-homocysteine + N-Methylhistamine = S-Adenosyl-L-methionine + Histamine extracellular
- KEGG: S-Adenosyl-L-methionine + Histamine <=> S-Adenosyl-L-homocysteine + N-Methylhistamine
- MetaCyc: S-adenosyl-L-methionine + histamine => H+ + S-adenosyl-L-homocysteine + Ntau-methylhistamine
- Rhea: histamine + S-adenosyl-L-methionine = N(tele)-methylhistamine + S-adenosyl-L-homocysteine + H(+)
- ModelSEED: S-Adenosyl-L-methionine + Histamine = S-Adenosyl-homocysteine + H+ + 3-Methylhistamine
- VMH: S-Adenosyl-L-methionine + Histamine => h + S-Adenosyl-L-homocysteine + N(tele)-methylhistaminium
- VMH: Histamine + S-Adenosyl-L-methionine => h + S-Adenosyl-L-homocysteine + N(tele)-methylhistaminium

Names: S-Adenosyl-L-methionine:histamine N-tele-methyltransferase; S-Adenosyl-L-Methionine:Histamine N-Tele-Methyltransferase, Extracellular; S-adenosyl-L-methionine:histamine N-tele-methyltransferase; R02155; S-adenosylmethionine-histamine N-methyltransferase; histamine 1-methyltransferase; histamine N-methyltransferase; histamine methyltransferase; histamine-methylating enzyme; imidazolemethyltransferase
EC numbers: 2.1.1.8 (histamine N-methyltransferase)
Source identifiers: BiGG SAMHISTA, BiGG SAMHISTAe, KEGG R02155, MetaCyc HISTAMINE-N-METHYLTRANSFERASE-RXN, Rhea 19301, ModelSEED rxn01554, VMH SAMHISTA, VMH SAMHISTAe
MetaNetX MNXR198517
